Possible Mus musculus genes, matched automatically to the figure's text: Gla, Pt, Dpa

Caption: Schematic representation of the biosynthetic pathway for omega-3 LC-PUFAs in transgenic plants. Precursor fatty acids LA and ALA are shown in green. A minimum of three to five enzymatic steps are required to convert these C18 fatty acids to the desired C20 omega-3 EPA or C22 omega-3 DHA (red), Enzymes will recognise both omega-6 and omega-3 substrates, hence the requirement for w3-desaturases to convert omega-6 products to the omega-3 form (e.g. ARA to EPA). This represents a ‘salvage’ pathway for further generation of desired omega-3 LC-PUFAs.
Paper: Nutritional enhancement in plants – green and greener. Johnathan A Napier, et al. Curr Opin Biotechnol. 2020 Feb;61:122-127. PMC7103755, F1
Pathway figure: Biosynthetic pathway for omega-3 LC-PUFAs in transgenic plants
